RNH202 (SGD:S000002687)
GO-CAM causal activity model. Organism: Saccharomyces cerevisiae S288C.

Annotated activities:
- RNH202 acts in RNA catabolic process [PMID 14734815]
Other statements:
- RNH202 (contributes to RNA-DNA hybrid ribonuclease activity) [PMID 14734815]
- RNH202 (located in nucleus) [PMID 14562095]
- RNH202 (part of ribonuclease H2 complex) [PMID 14734815]